Equation: cytidine(34) in elongator tRNA(Met) + acetate + ATP = N(4)-acetylcytidine(34) in elongator tRNA(Met) + AMP + diphosphate
Participants:
- cytidine(34) in elongator tRNA(Met): GENERIC:10693; reactive part CMP residue (CHEBI:82748, position 34)
- acetate: CHEBI:30089; formula C2H3O2, charge -1; SMILES CC(=O)[O-]
- ATP [ATP(4−)]: CHEBI:30616; formula C10H12N5O13P3, charge -4; SMILES Nc1ncnc2c1ncn2[C@@H]1O[C@H](COP(=O)([O-])OP(=O)([O-])OP(=O)([O-])[O-])[C@@H](O)[C@H]1O
- N(4)-acetylcytidine(34) in elongator tRNA(Met): GENERIC:10694; reactive part N(4)-acetylcytidine 5'-phosphate residue (CHEBI:74900, position 34)
- AMP [adenosine 5'-monophosphate(2−)]: CHEBI:456215; formula C10H12N5O7P, charge -2; SMILES Nc1ncnc2c1ncn2[C@@H]1O[C@H](COP(=O)([O-])[O-])[C@@H](O)[C@H]1O
- diphosphate [diphosphate(3−)]: CHEBI:33019; formula HO7P2, charge -3; SMILES O=P([O-])([O-])OP(=O)([O-])O
Reaction SMILES (left to right): *O[C@H]1[C@@H](O)[C@H](N2C=CC(N)=NC2=O)O[C@@H]1COP(*)(=O)[O-].CC(=O)[O-].NC1=NC=NC2=C1N=CN2[C@@H]1O[C@H](COP(=O)([O-])OP(=O)([O-])OP(=O)([O-])[O-])[C@@H](O)[C@H]1O>>*O[C@H]1[C@@H](O)[C@H](N2C=CC(NC(C)=O)=NC2=O)O[C@@H]1COP(*)(=O)[O-].NC1=NC=NC2=C1N=CN2[C@@H]1O[C@H](COP(=O)([O-])[O-])[C@@H](O)[C@H]1O.O=P([O-])([O-])OP(=O)([O-])O
Status: approved, chemically balanced.

Enzymes curated in Swiss-Prot (153 proteins, 153 organisms):
- Bacillus subtilis (strain 168): tmcAL (O34513; physiological direction left-to-right; experimental; PMID:30150682)
- Acetivibrio thermocellus (strain ATCC 27405 / DSM 1237 / JCM 9322 / NBRC 103400 / NCIMB 10682 / NRRL B-4536 / VPI 7372) (Clostridium thermocellum): tmcAL (A3DF04; physiological direction left-to-right; by sequence model)
- Agathobacter rectalis (strain ATCC 33656 / DSM 3377 / JCM 17463 / KCTC 5835 / VPI 0990) (Eubacterium rectale): tmcAL (C4Z916; physiological direction left-to-right; by sequence model)
- Alkaliphilus metalliredigens (strain QYMF): tmcAL (A6TRU7; physiological direction left-to-right; by sequence model)
- Alkaliphilus oremlandii (strain OhILAs) (Clostridium oremlandii (strain OhILAs)): tmcAL (A8MHA3; physiological direction left-to-right; by sequence model)
- Anoxybacillus flavithermus (strain DSM 21510 / WK1): tmcAL (B7GGJ8; physiological direction left-to-right; by sequence model)
- Bacillus anthracis: tmcAL (Q81W47; physiological direction left-to-right; by sequence model)
- Bacillus anthracis (strain A0248): tmcAL (C3P6T3; physiological direction left-to-right; by sequence model)
- Bacillus anthracis (strain CDC 684 / NRRL 3495): tmcAL (C3LHZ0; physiological direction left-to-right; by sequence model)
- Bacillus cereus (strain 03BB102): tmcAL (C1EPT9; physiological direction left-to-right; by sequence model)
- Bacillus cereus (strain AH187): tmcAL (B7HMA5; physiological direction left-to-right; by sequence model)
- Bacillus cereus (strain AH820): tmcAL (B7JK13; physiological direction left-to-right; by sequence model)
- Bacillus cereus (strain ATCC 10987 / NRS 248): tmcAL (Q732E3; physiological direction left-to-right; by sequence model)
- Bacillus cereus (strain ATCC 14579 / DSM 31 / CCUG 7414 / JCM 2152 / NBRC 15305 / NCIMB 9373 / NCTC 2599 / NRRL B-3711): tmcAL (P0C0A4; physiological direction left-to-right; by sequence model)
- Bacillus cereus (strain Q1): tmcAL (B9IW02; physiological direction left-to-right; by sequence model)
- Bacillus cereus (strain ZK / E33L): tmcAL (Q636A1; physiological direction left-to-right; by sequence model)
- Bacillus cytotoxicus (strain DSM 22905 / CIP 110041 / 391-98 / NVH 391-98): tmcAL (A7GRV4; physiological direction left-to-right; by sequence model)
- Bacillus licheniformis (strain ATCC 14580 / DSM 13 / JCM 2505 / CCUG 7422 / NBRC 12200 / NCIMB 9375 / NCTC 10341 / NRRL NRS-1264 / Gibson 46): tmcAL (Q65JZ6; physiological direction left-to-right; by sequence model)
- Bacillus mycoides (strain KBAB4) (Bacillus weihenstephanensis): tmcAL (A9VU87; physiological direction left-to-right; by sequence model)
- Bacillus thuringiensis (strain Al Hakam): tmcAL (A0RHU5; physiological direction left-to-right; by sequence model)
- Bacillus thuringiensis subsp. konkukian (strain 97-27): tmcAL (Q6HEN9; physiological direction left-to-right; by sequence model)
- Bacillus velezensis (strain DSM 23117 / BGSC 10A6 / LMG 26770 / FZB42) (Bacillus amyloliquefaciens subsp. plantarum): tmcAL (A7Z4C9; physiological direction left-to-right; by sequence model)
- Caldanaerobacter subterraneus subsp. tengcongensis (strain DSM 15242 / JCM 11007 / NBRC 100824 / MB4) (Thermoanaerobacter tengcongensis): tmcAL (Q8R9V2; physiological direction left-to-right; by sequence model)
- Caldicellulosiruptor bescii (strain ATCC BAA-1888 / DSM 6725 / KCTC 15123 / Z-1320) (Anaerocellum thermophilum): tmcAL (B9MRM7; physiological direction left-to-right; by sequence model)
- Caldicellulosiruptor saccharolyticus (strain ATCC 43494 / DSM 8903 / Tp8T 6331): tmcAL (A4XKE6; physiological direction left-to-right; by sequence model)
- Clostridioides difficile (strain 630) (Peptoclostridium difficile): tmcAL (Q18B37; physiological direction left-to-right; by sequence model)
- Clostridium acetobutylicum (strain ATCC 824 / DSM 792 / JCM 1419 / IAM 19013 / LMG 5710 / NBRC 13948 / NRRL B-527 / VKM B-1787 / 2291 / W): tmcAL (Q97IA9; physiological direction left-to-right; by sequence model)
- Clostridium botulinum (strain 657 / Type Ba4): tmcAL (C3L0J1; physiological direction left-to-right; by sequence model)
- Clostridium botulinum (strain ATCC 19397 / Type A): tmcAL (A7FW56; physiological direction left-to-right; by sequence model)
- Clostridium botulinum (strain Hall / ATCC 3502 / NCTC 13319 / Type A): tmcAL (A5I4R8; physiological direction left-to-right; by sequence model)
- Clostridium botulinum (strain Kyoto / Type A2): tmcAL (C1FSR0; physiological direction left-to-right; by sequence model)
- Clostridium botulinum (strain Langeland / NCTC 10281 / Type F): tmcAL (A7GG76; physiological direction left-to-right; by sequence model)
- Clostridium botulinum (strain Loch Maree / Type A3): tmcAL (B1KX40; physiological direction left-to-right; by sequence model)
- Clostridium botulinum (strain Okra / Type B1): tmcAL (B1IIK1; physiological direction left-to-right; by sequence model)
- Clostridium kluyveri (strain ATCC 8527 / DSM 555 / NBRC 12016 / NCIMB 10680 / K1): tmcAL (A5N800; physiological direction left-to-right; by sequence model)
- Clostridium kluyveri (strain NBRC 12016): tmcAL (B9E1G1; physiological direction left-to-right; by sequence model)
- Clostridium novyi (strain NT): tmcAL (A0Q0Z7; physiological direction left-to-right; by sequence model)
- Clostridium perfringens (strain 13 / Type A): tmcAL (Q8XJN0; physiological direction left-to-right; by sequence model)
- Clostridium perfringens (strain ATCC 13124 / DSM 756 / JCM 1290 / NCIMB 6125 / NCTC 8237 / Type A): tmcAL (Q0TPM8; physiological direction left-to-right; by sequence model)
- Clostridium perfringens (strain SM101 / Type A): tmcAL (Q0SS95; physiological direction left-to-right; by sequence model)
- Clostridium tetani (strain Massachusetts / E88): tmcAL (Q895N4; physiological direction left-to-right; by sequence model)
- Enterococcus faecalis (strain ATCC 700802 / V583): tmcAL (Q830C2; physiological direction left-to-right; by sequence model)
- Exiguobacterium artemiae (strain DSM 17290 / CCUG 55495 / CIP 109462 / JCM 13490 / 255-15) (Exiguobacterium sibiricum): tmcAL (B1YIU9; physiological direction left-to-right; by sequence model)
- Exiguobacterium sp. (strain ATCC BAA-1283 / AT1b): tmcAL (C4L5T3; physiological direction left-to-right; by sequence model)
- Fervidobacterium nodosum (strain ATCC 35602 / DSM 5306 / Rt17-B1): tmcAL (A7HNV7; physiological direction left-to-right; by sequence model)
- Fusobacterium nucleatum subsp. nucleatum (strain ATCC 25586 / DSM 15643 / BCRC 10681 / CIP 101130 / JCM 8532 / KCTC 2640 / LMG 13131 / VPI 4355): tmcAL (Q8RFG6; physiological direction left-to-right; by sequence model)
- Geobacillus kaustophilus (strain HTA426): tmcAL (Q5L0Z2; physiological direction left-to-right; by sequence model)
- Geobacillus sp. (strain WCH70): tmcAL (C5D8K7; physiological direction left-to-right; by sequence model)
- Geobacillus thermodenitrificans (strain NG80-2): tmcAL (A4ILZ2; physiological direction left-to-right; by sequence model)
- Halalkalibacterium halodurans (strain ATCC BAA-125 / DSM 18197 / FERM 7344 / JCM 9153 / C-125) (Bacillus halodurans): tmcAL (Q9K9R0; physiological direction left-to-right; by sequence model)
- Halothermothrix orenii (strain H 168 / OCM 544 / DSM 9562): tmcAL (B8CWV6; physiological direction left-to-right; by sequence model)
- Kosmotoga olearia (strain ATCC BAA-1733 / DSM 21960 / TBF 19.5.1): tmcAL (C5CEQ4; physiological direction left-to-right; by sequence model)
- Lachnospira eligens (strain ATCC 27750 / DSM 3376 / VPI C15-48 / C15-B4) (Eubacterium eligens): tmcAL (C4Z0F4; physiological direction left-to-right; by sequence model)
- Lacticaseibacillus casei (strain BL23) (Lactobacillus casei): tmcAL (B3WF30; physiological direction left-to-right; by sequence model)
- Lacticaseibacillus paracasei (strain ATCC 334 / BCRC 17002 / CCUG 31169 / CIP 107868 / KCTC 3260 / NRRL B-441) (Lactobacillus paracasei): tmcAL (Q038B5; physiological direction left-to-right; by sequence model)
- Lactiplantibacillus plantarum (strain ATCC BAA-793 / NCIMB 8826 / WCFS1) (Lactobacillus plantarum): tmcAL (Q88WT1; physiological direction left-to-right; by sequence model)
- Lactobacillus acidophilus (strain ATCC 700396 / NCK56 / N2 / NCFM): tmcAL (Q5FIX8; physiological direction left-to-right; by sequence model)
- Lactobacillus delbrueckii subsp. bulgaricus (strain ATCC 11842 / DSM 20081 / BCRC 10696 / JCM 1002 / NBRC 13953 / NCIMB 11778 / NCTC 12712 / WDCM 00102 / Lb 14): tmcAL (Q1G9B9; physiological direction left-to-right; by sequence model)
- Lactobacillus delbrueckii subsp. bulgaricus (strain ATCC BAA-365 / Lb-18): tmcAL (Q049G8; physiological direction left-to-right; by sequence model)
- Lactobacillus gasseri (strain ATCC 33323 / DSM 20243 / BCRC 14619 / CIP 102991 / JCM 1131 / KCTC 3163 / NCIMB 11718 / NCTC 13722 / AM63): tmcAL (Q041W0; physiological direction left-to-right; by sequence model)
- Lactobacillus helveticus (strain DPC 4571): tmcAL (A8YWC6; physiological direction left-to-right; by sequence model)
- Lactobacillus johnsonii (strain CNCM I-12250 / La1 / NCC 533): tmcAL (Q74ID3; physiological direction left-to-right; by sequence model)
- Lactococcus lactis subsp. cremoris (strain MG1363): tmcAL (A2RHW0; physiological direction left-to-right; by sequence model)
- Lactococcus lactis subsp. cremoris (strain SK11): tmcAL (Q032L8; physiological direction left-to-right; by sequence model)
- Lactococcus lactis subsp. lactis (strain IL1403) (Streptococcus lactis): tmcAL (Q9CIX6; physiological direction left-to-right; by sequence model)
- Latilactobacillus sakei subsp. sakei (strain 23K) (Lactobacillus sakei subsp. sakei): tmcAL (Q38VU3; physiological direction left-to-right; by sequence model)
- Leuconostoc citreum (strain KM20): tmcAL (B1MXI0; physiological direction left-to-right; by sequence model)
- Leuconostoc mesenteroides subsp. mesenteroides (strain ATCC 8293 / DSM 20343 / BCRC 11652 / CCM 1803 / JCM 6124 / NCDO 523 / NBRC 100496 / NCIMB 8023 / NCTC 12954 / NRRL B-1118 / 37Y): tmcAL (Q03VF1; physiological direction left-to-right; by sequence model)
- Levilactobacillus brevis (strain ATCC 367 / BCRC 12310 / CIP 105137 / JCM 1170 / LMG 11437 / NCIMB 947 / NCTC 947) (Lactobacillus brevis): tmcAL (Q03RL4; physiological direction left-to-right; by sequence model)
- Ligilactobacillus salivarius (strain UCC118) (Lactobacillus salivarius): tmcAL (Q1WUM1; physiological direction left-to-right; by sequence model)
- Limosilactobacillus fermentum (strain NBRC 3956 / LMG 18251) (Lactobacillus fermentum): tmcAL (B2GDA5; physiological direction left-to-right; by sequence model)
- Limosilactobacillus reuteri (strain DSM 20016) (Lactobacillus reuteri): tmcAL (A5VKW4; physiological direction left-to-right; by sequence model)
- Listeria innocua serovar 6a (strain ATCC BAA-680 / CLIP 11262): tmcAL (Q929W8; physiological direction left-to-right; by sequence model)
- Listeria monocytogenes serotype 4a (strain HCC23): tmcAL (B8DH80; physiological direction left-to-right; by sequence model)
- Listeria monocytogenes serotype 4b (strain CLIP80459): tmcAL (C1KX02; physiological direction left-to-right; by sequence model)
- Listeria monocytogenes serotype 4b (strain F2365): tmcAL (Q71XW5; physiological direction left-to-right; by sequence model)
- Listeria monocytogenes serovar 1/2a (strain ATCC BAA-679 / EGD-e): tmcAL (Q8Y5L0; physiological direction left-to-right; by sequence model)
- Listeria welshimeri serovar 6b (strain ATCC 35897 / DSM 20650 / CCUG 15529 / CIP 8149 / NCTC 11857 / SLCC 5334 / V8): tmcAL (A0AKE9; physiological direction left-to-right; by sequence model)
- Lysinibacillus sphaericus (strain C3-41): tmcAL (B1HPX1; physiological direction left-to-right; by sequence model)
- Mesomycoplasma hyopneumoniae (strain 232) (Mycoplasma hyopneumoniae): tmcAL (Q601T9; physiological direction left-to-right; by sequence model)
- Mesomycoplasma hyopneumoniae (strain 7448) (Mycoplasma hyopneumoniae): tmcAL (Q4A898; physiological direction left-to-right; by sequence model)
- Mesomycoplasma hyopneumoniae (strain J / ATCC 25934 / NCTC 10110) (Mycoplasma hyopneumoniae): tmcAL (Q4AA71; physiological direction left-to-right; by sequence model)
- Mycoplasma mobile (strain ATCC 43663 / 163K / NCTC 11711) (Mesomycoplasma mobile): tmcAL (Q6KHT7; physiological direction left-to-right; by sequence model)
- Mycoplasmopsis pulmonis (strain UAB CTIP) (Mycoplasma pulmonis): tmcAL (Q98QQ2; physiological direction left-to-right; by sequence model)
- Mycoplasmopsis synoviae (strain 53) (Mycoplasma synoviae): tmcAL (Q4A6N9; physiological direction left-to-right; by sequence model)
- Natranaerobius thermophilus (strain ATCC BAA-1301 / DSM 18059 / JW/NM-WN-LF): tmcAL (B2A2M1; physiological direction left-to-right; by sequence model)
- Oceanobacillus iheyensis (strain DSM 14371 / CIP 107618 / JCM 11309 / KCTC 3954 / HTE831): tmcAL (Q8ER61; physiological direction left-to-right; by sequence model)
- Oenococcus oeni (strain ATCC BAA-331 / PSU-1): tmcAL (Q04FE3; physiological direction left-to-right; by sequence model)
- Pediococcus pentosaceus (strain ATCC 25745 / CCUG 21536 / LMG 10740 / 183-1w): tmcAL (Q03GA1; physiological direction left-to-right; by sequence model)
- Shouchella clausii (strain KSM-K16) (Alkalihalobacillus clausii): tmcAL (Q5WFF2; physiological direction left-to-right; by sequence model)
- Staphylococcus aureus (strain COL): tmcAL (Q5HGV8; physiological direction left-to-right; by sequence model)
- Staphylococcus aureus (strain JH1): tmcAL (A6U0U3; physiological direction left-to-right; by sequence model)
- Staphylococcus aureus (strain JH9): tmcAL (A5IS12; physiological direction left-to-right; by sequence model)
- Staphylococcus aureus (strain MRSA252): tmcAL (Q6GHW0; physiological direction left-to-right; by sequence model)
- Staphylococcus aureus (strain MSSA476): tmcAL (Q6GA89; physiological direction left-to-right; by sequence model)
- Staphylococcus aureus (strain MW2): tmcAL (Q7A154; physiological direction left-to-right; by sequence model)
- Staphylococcus aureus (strain Mu3 / ATCC 700698): tmcAL (A7X141; physiological direction left-to-right; by sequence model)
- Staphylococcus aureus (strain Mu50 / ATCC 700699): tmcAL (Q99UX8; physiological direction left-to-right; by sequence model)
- Staphylococcus aureus (strain N315): tmcAL (Q7A658; physiological direction left-to-right; by sequence model)
- Staphylococcus aureus (strain NCTC 8325 / PS 47): tmcAL (Q2FZF4; physiological direction left-to-right; by sequence model)
- Staphylococcus aureus (strain USA300 / TCH1516): tmcAL (A8Z1Q9; physiological direction left-to-right; by sequence model)
- Staphylococcus aureus (strain USA300): tmcAL (Q2FHV5; physiological direction left-to-right; by sequence model)
- Staphylococcus aureus (strain bovine RF122 / ET3-1): tmcAL (Q2YX99; physiological direction left-to-right; by sequence model)
- Staphylococcus carnosus (strain TM300): tmcAL (B9DPU4; physiological direction left-to-right; by sequence model)
- Staphylococcus epidermidis (strain ATCC 12228 / FDA PCI 1200): tmcAL (Q8CSZ4; physiological direction left-to-right; by sequence model)
- Staphylococcus epidermidis (strain ATCC 35984 / DSM 28319 / BCRC 17069 / CCUG 31568 / BM 3577 / RP62A): tmcAL (Q5HQ41; physiological direction left-to-right; by sequence model)
- Staphylococcus haemolyticus (strain JCSC1435): tmcAL (Q4L5D9; physiological direction left-to-right; by sequence model)
- Staphylococcus saprophyticus subsp. saprophyticus (strain ATCC 15305 / DSM 20229 / NCIMB 8711 / NCTC 7292 / S-41): tmcAL (Q49WQ0; physiological direction left-to-right; by sequence model)
- Streptococcus agalactiae serotype III (strain NEM316): tmcAL (Q8E3Q6; physiological direction left-to-right; by sequence model)
- Streptococcus agalactiae serotype Ia (strain ATCC 27591 / A909 / CDC SS700): tmcAL (Q3JZN3; physiological direction left-to-right; by sequence model)
- Streptococcus agalactiae serotype V (strain ATCC BAA-611 / 2603 V/R): tmcAL (Q8DY37; physiological direction left-to-right; by sequence model)
- Streptococcus equi subsp. equi (strain 4047): tmcAL (C0M8A9; physiological direction left-to-right; by sequence model)
- Streptococcus equi subsp. zooepidemicus (strain H70): tmcAL (C0MG35; physiological direction left-to-right; by sequence model)
- Streptococcus equi subsp. zooepidemicus (strain MGCS10565): tmcAL (B4U4U5; physiological direction left-to-right; by sequence model)
- Streptococcus gordonii (strain Challis / ATCC 35105 / BCRC 15272 / CH1 / DL1 / V288): tmcAL (A8AVF8; physiological direction left-to-right; by sequence model)
- Streptococcus mutans serotype c (strain ATCC 700610 / UA159): tmcAL (Q8DSJ2; physiological direction left-to-right; by sequence model)
- Streptococcus pneumoniae (strain 70585): tmcAL (C1C8X8; physiological direction left-to-right; by sequence model)
- Streptococcus pneumoniae (strain ATCC 700669 / Spain 23F-1): tmcAL (B8ZMR7; physiological direction left-to-right; by sequence model)
- Streptococcus pneumoniae (strain ATCC BAA-255 / R6): tmcAL (Q8DNR1; physiological direction left-to-right; by sequence model)
- Streptococcus pneumoniae (strain CGSP14): tmcAL (B2IS93; physiological direction left-to-right; by sequence model)
- Streptococcus pneumoniae (strain Hungary19A-6): tmcAL (B1I7K5; physiological direction left-to-right; by sequence model)
- Streptococcus pneumoniae (strain JJA): tmcAL (C1CFW4; physiological direction left-to-right; by sequence model)
- Streptococcus pneumoniae (strain P1031): tmcAL (C1CM77; physiological direction left-to-right; by sequence model)
- Streptococcus pneumoniae (strain Taiwan19F-14): tmcAL (C1CT01; physiological direction left-to-right; by sequence model)
- Streptococcus pneumoniae serotype 19F (strain G54): tmcAL (B5E7G3; physiological direction left-to-right; by sequence model)
- Streptococcus pneumoniae serotype 2 (strain D39 / NCTC 7466): tmcAL (Q04J33; physiological direction left-to-right; by sequence model)
- Streptococcus pneumoniae serotype 4 (strain ATCC BAA-334 / TIGR4): tmcAL (Q97P99; physiological direction left-to-right; by sequence model)
- Streptococcus pyogenes serotype M1: tmcAL (Q9A1E8; physiological direction left-to-right; by sequence model)
- Streptococcus pyogenes serotype M12 (strain MGAS2096): tmcAL (Q1JDH1; physiological direction left-to-right; by sequence model)
- Streptococcus pyogenes serotype M12 (strain MGAS9429): tmcAL (Q1JNE5; physiological direction left-to-right; by sequence model)
- Streptococcus pyogenes serotype M18 (strain MGAS8232): tmcAL (Q7CNK9; physiological direction left-to-right; by sequence model)
- Streptococcus pyogenes serotype M2 (strain MGAS10270): tmcAL (Q1JIJ4; physiological direction left-to-right; by sequence model)
- Streptococcus pyogenes serotype M28 (strain MGAS6180): tmcAL (Q48V83; physiological direction left-to-right; by sequence model)
- Streptococcus pyogenes serotype M3 (strain ATCC BAA-595 / MGAS315): tmcAL (P0DH16; physiological direction left-to-right; by sequence model)
- Streptococcus pyogenes serotype M3 (strain SSI-1): tmcAL (P0DH17; physiological direction left-to-right; by sequence model)
- Streptococcus pyogenes serotype M4 (strain MGAS10750): tmcAL (Q1J8E9; physiological direction left-to-right; by sequence model)
- Streptococcus pyogenes serotype M49 (strain NZ131): tmcAL (B5XJU1; physiological direction left-to-right; by sequence model)
- Streptococcus pyogenes serotype M5 (strain Manfredo): tmcAL (A2RGC9; physiological direction left-to-right; by sequence model)
- Streptococcus pyogenes serotype M6 (strain ATCC BAA-946 / MGAS10394): tmcAL (Q5XDT3; physiological direction left-to-right; by sequence model)
- Streptococcus sanguinis (strain SK36): tmcAL (A3CLH1; physiological direction left-to-right; by sequence model)
- Streptococcus suis (strain 98HAH33): tmcAL (A4VZI7; physiological direction left-to-right; by sequence model)
- Streptococcus thermophilus (strain ATCC BAA-250 / LMG 18311): tmcAL (Q5M323; physiological direction left-to-right; by sequence model)
- Streptococcus thermophilus (strain ATCC BAA-491 / LMD-9): tmcAL (Q03J93; physiological direction left-to-right; by sequence model)
- Streptococcus thermophilus (strain CNRZ 1066): tmcAL (Q5LYG0; physiological direction left-to-right; by sequence model)
- Streptococcus uberis (strain ATCC BAA-854 / 0140J): tmcAL (B9DTN0; physiological direction left-to-right; by sequence model)
- Syntrophomonas wolfei subsp. wolfei (strain DSM 2245B / Goettingen): tmcAL (Q0AYW7; physiological direction left-to-right; by sequence model)
- Syntrophotalea carbinolica (strain DSM 2380 / NBRC 103641 / GraBd1) (Pelobacter carbinolicus): tmcAL (Q3A287; physiological direction left-to-right; by sequence model)
- Thermoanaerobacter pseudethanolicus (strain ATCC 33223 / 39E) (Clostridium thermohydrosulfuricum): tmcAL (B0K9Y8; physiological direction left-to-right; by sequence model)
- Thermoanaerobacter sp. (strain X514): tmcAL (B0K1X1; physiological direction left-to-right; by sequence model)
- Thermosipho africanus (strain TCF52B): tmcAL (B7IEZ2; physiological direction left-to-right; by sequence model)
- Thermosipho melanesiensis (strain DSM 12029 / CIP 104789 / BI429): tmcAL (A6LP38; physiological direction left-to-right; by sequence model)
- Thermotoga maritima (strain ATCC 43589 / DSM 3109 / JCM 10099 / NBRC 100826 / MSB8): tmcAL (Q9X1K1; physiological direction left-to-right; by sequence model)
- Thermotoga petrophila (strain ATCC BAA-488 / DSM 13995 / JCM 10881 / RKU-1): tmcAL (A5IM70; physiological direction left-to-right; by sequence model)

Literature: PMID:30150682

Enzyme classification: EC 6.3.1.22, tRNAmet cytidine acetate ligase
Cross-references: MetaCyc RXN8J2-190
Comment: Multi-step reaction: RHEA:58136 and RHEA:58140
Rhea entry RHEA:58144.
